Methylglyoxal degradation in Rippkaea orientalis (strain PCC 8801 / RF-1) (Cyanothece sp. (strain PCC 8801))

Class: Secondary metabolite metabolism

Sub-pathway: (R)-lactate from methylglyoxal
Step 2 of 2: Hydroxyacylglutathione hydrolase, gene gloB (PCC8801_2445), UniProt B7K3R6, EC 3.1.2.6
  an S-(2-hydroxyacyl)glutathione + H2O = a 2-hydroxy carboxylate + glutathione + H(+) [RHEA:21864]
  Cofactors: Zn(2+)
  Function: Thiolesterase that catalyzes the hydrolysis of S-D-lactoyl-glutathione to form glutathione and D-lactic acid.
  Evidence for the pathway: by sequence model
